Pathway figure: Proposed model of water extract of Gastrodia elata Blume (WGE) in the G2019S-induced neurodegeneration
Paper: Glial Nrf2 signaling mediates the neuroprotection exerted by Gastrodia elata Blume in Lrrk2-G2019S Parkinson’s disease. Yu-En Lin, et al. eLife. 2021;10:e73753. PMC8660019, F11

Caption: Accumulation of the hyperactivated G2019S mutant protein enhances the BMP ligand (Gbb) maturation via upregulation of Furin 1 translation in dopaminergic neurons. Secreted Gbb binds to the BMP receptor, Tkv, and turns on Mad signaling in glia. The G2019S mutation also decreases the Nrf2 activity in the brain, particularly in glia. Both upregulated Mad and downregulated Nrf2 pathways contribute to neurodegeneration. WGE feeding suppresses G2019S hyperactivation in neurons and restores Nrf2 activity mostly in the astrocyte-like and ensheathing glia. WGE-elevated Nrf2 activity in glia antagonizes the BMP/Mad signaling and initiates Nrf2/HO-1 axis in glia, attenuating the stress signals from glia and promoting neuroprotection. Red and green solid arrows (→) indicate the observed effects exerted by G2019S overexpression and WGE feeding, respectively, in the present study. Red and green dashed arrows (-->) indicate the proposed actions trigged by Mad signaling and WGE feeding, respectively. Red and green blunt-ended lines (---|) indicate the proposed inhibitions by Mad and Nrf2 overexpression, respectively. (P) Indicates phosphorylation. The Furin 1-mediated Gbb pathway labeled in gray is modified from Figure 6 of .
